telavancin
Homo sapiens, Comparative Toxicogenomics Database, MeSH C487637

Effects on cell and tissue processes:
- telavancin results in decreased viral entry into host cell, in HEK293 Cells (PMID 26953343)
